Organism: Pseudomonas aeruginosa PAO1
Source: Abasy Atlas

Repressed targets (1):
- PA2896, RNA polymerase sigma factor: strong evidence

Regulon: PA2895 regulon
Regulator gene: hypothetical protein
